SynGO synapse annotation of Stx7
Organism: Mus musculus
Type: Gene Ontology causal activity model
Rationale: Figure 1E: Authors utilized a pHluorin reporter (super-ecliptic pHluorin: SEP) fused to the luminal C-terminal portions of Stx7 to image localization of Stx7 in cultured hippocampal neurons. Synaptic localization is shown for SEP-fused Stx7, co-stained with anti-Syb2 antibody. As a control for authentic SV residents, two widely used SEP constructs, SypHy (Synaptophysin (Syp) fused with SEP) (Fig. 1a) and VGLUT1-SEP were used. Figure 3A: Double immunostaining of Stx7 and Syp in cultured hippocampal neurons at 14 DIV shows synaptic localization of Stx7. The specificity of the Stx7 antibody was confirmed in independent experiments where Stx7 expression level was reduced by specific shRNA (Supplementary Fig. 14b). Figure 3C: Immunoelectron micrographs of SypHy and Stx7-SEP at presynaptic terminals shows localization of Stx7-SEP to a subpopulation of SVs at presynaptic terminals. Based on the known transmembrane topology of this protein, "integral component of ... membrane" term was selected.. Experimental description: - Primary hippocampal cultures were prepared from embryonic day 16 ICR mice - pHluorin reporter (super-ecliptic pHluorin: SEP) fused to the luminal C-terminal portions of Stx7 - rabbit polyclonal anti-Stx7 antibody (BethylLaboratories; A304-512A), '"To generate recombinant proteins as standards for quantification analysis, Stx7-NTD (a.a. 1-149) and Syb2-ΔTMD (a.a. 1-94) (accession no. NM_009497.3) were amplified by PCR, and cloned into the BamHI site and SalI site of pGEX6P-1. Lentiviral vectors carrying mCherry and either scrambled shRNA (CCTAAGGTTAAGTCGCCCTCG), mouse Stx7 shRNA-#1 (CGATATGATTGACAGCATAGA), or mouse Stx7 shRNA-#2; (GAAGCTGATATTATGGACATT) were obtained from VectorBuilder Biotechnology Co. Ltd."

Annotated activities:
1. activity of Stx7 [PMID 34408265]
   occurs in: synaptic vesicle membrane [PMID 34408265]

Gene products: Stx7